cry5 (ZFIN:ZDB-GENE-010426-8)
GO-CAM causal activity model. Organism: Danio rerio.

Annotated activities:
- cry5 has DNA (6-4) photolyase activity [PMID 10971654]
- cry5 acts causally upstream of or within DNA repair [PMID 10971654]
- cry5 acts causally upstream of or within response to light stimulus [PMID 19652538]